1,4-dihydroxy-2-naphthoate biosynthesis in Mannheimia succiniciproducens (strain KCTC 0769BP / MBEL55E)

Class: Quinol/quinone metabolism

Sub-pathway: 1,4-dihydroxy-2-naphthoate from chorismate
Step 2 of 7: 2-succinyl-5-enolpyruvyl-6-hydroxy-3-cyclohexene-1-carboxylate synthase, gene menD (MS1794), UniProt Q65RK9, EC 2.2.1.9
  isochorismate + 2-oxoglutarate + H(+) = 5-enolpyruvoyl-6-hydroxy-2-succinyl-cyclohex-3-ene-1-carboxylate + CO2 [RHEA:25593]
  Cofactors: Mg(2+), Mn(2+), thiamine diphosphate
  Function: Catalyzes the thiamine diphosphate-dependent decarboxylation of 2-oxoglutarate and the subsequent addition of the resulting succinic semialdehyde-thiamine pyrophosphate anion to isochorismate to yield 2-succinyl-5-enolpyruvyl-6-hydroxy-3-cyclohexene-1-carboxylate (SEPHCHC).
  Evidence for the pathway: by sequence model
